# palmitoyltransferase ZDHHC6
KEGG ortholog K20031
Symbol: ZDHHC6
EC: 2.3.1.225

Functional classification
KEGG Orthology (KO) > Brite Hierarchies > Protein families: genetic information processing > Membrane trafficking
Enzymes > 2. Transferases > 2.3  Acyltransferases > 2.3.1  Transferring groups other than aminoacyl groups > 2.3.1.225  protein S-acyltransferase
Membrane trafficking > Endocytosis > Clathrin-mediated endocytosis > Others

Genes in model organisms
Homo sapiens (human): ZDHHC6
Mus musculus (house mouse): Zdhhc6
Drosophila melanogaster (fruit fly): CG4483, CG5196
Caenorhabditis elegans (nematode): dhhc-6
Rattus norvegicus (rat): Zdhhc6
Danio rerio (zebrafish): zdhhc6

Cross-references
COG: COG5273
GO: 0019706

References
Lakkaraju AK et al. Palmitoylated calnexin is a key component of the ribosome-translocon complex. EMBO J 31:1823-35 (2012) doi:10.1038/emboj.2012.15
